Ortholog: suppressor of tumorigenicity protein 14
KEGG ortholog K08670
Symbol: ST14, PRSS14
EC: 3.4.21.109

Pathways
* Cornified envelope formation (map04382)
* MicroRNAs in cancer (map05206)

Diseases
* Autosomal recessive congenital ichthyosis (H00734)
* Ichthyosis with hypotrichosis (H00739)

Functional classification
* KEGG Orthology (KO) > Brite Hierarchies > Protein families: metabolism > Peptidases and inhibitors
* Enzymes > 3. Hydrolases > 3.4  Acting on peptide bonds (peptidases) > 3.4.21  Serine endopeptidases > 3.4.21.109  matriptase
* Peptidases and inhibitors > Serine peptidases > Family S1: chymotrypsin family

Genes in model organisms
* Homo sapiens (human): ST14
* Mus musculus (house mouse): St14
* Rattus norvegicus (rat): St14
* Danio rerio (zebrafish): st14, st14a

References
* Wang Y et al. ST14 (suppression of tumorigenicity 14) gene is a target for miR-27b, and the inhibitory effect of ST14 on cell growth is independent of miR-27b regulation. J Biol Chem 284:23094-106 (2009) doi:10.1074/jbc.M109.012617
